MNXR198272: UDP-N-acetyl-D-mannosaminuronic acid transferase

Reaction: UDP (MNXM1102128) + Undecaprenyl-diphospho-N-acetylglucosamine-N-acetylmannosaminuronate (MNXM1371446) + H(+) (MNXM1) = UDP-N-acetyl-alpha-D-mannosaminouronate (MNXM1105744) + Undecaprenyl diphospho N-acetyl-glucosamine (MNXM1363753)
Mass and charge balanced.
Compounds:
- UDP (MNXM1102128; chebi:58223), C9H11N2O12P2, charge -3, SMILES O=C1C=CN([C@@H]2O[C@H](COP(=O)([O-])OP(=O)([O-])[O-])[C@@H](O)[C@H]2O)C(=O)N1
- Undecaprenyl-diphospho-N-acetylglucosamine-N-acetylmannosaminuronate (MNXM1371446; biggM:unagamu), C71H113N2O18P2, charge -3, SMILES CC(=O)NC1C(OC2C(CO)OC(OP(=O)([O-])OP(=O)([O-])OCC=C(C)CCC=C(C)CCC=C(C)CCC=C(C)CCC=C(C)CCC=C(C)CCC=C(C)CCC=C(C)CCC=C(C)CCC=C(C)CCC=C(C)C)C(NC(C)=O)C2O)OC(C(=O)[O-])C(O)C1O
- H(+) (MNXM1; mnx:PROTON), H, charge 1, SMILES [H+]
- UDP-N-acetyl-alpha-D-mannosaminouronate (MNXM1105744; chebi:70731), C17H22N3O18P2, charge -3, SMILES CC(=O)N[C@@H]1[C@@H](OP(=O)([O-])OP(=O)([O-])OC[C@H]2O[C@@H](N3C=CC(=O)NC3=O)[C@H](O)[C@@H]2O)O[C@H](C(=O)[O-])[C@@H](O)[C@@H]1O
- Undecaprenyl diphospho N-acetyl-glucosamine (MNXM1363753; biggM:unaga), C63H103NO12P2, charge -2, SMILES CC(=O)NC1C(OP(=O)([O-])OP(=O)([O-])OCC=C(C)CCC=C(C)CCC=C(C)CCC=C(C)CCC=C(C)CCC=C(C)CCC=C(C)CCC=C(C)CCC=C(C)CCC=C(C)CCC=C(C)C)OC(CO)C(O)C1O
EC numbers: 2.4.1.180 (lipopolysaccharide N-acetylmannosaminouronosyltransferase)

The same reaction in each source database:
- BiGG ACMAMUT (UDP-N-acetyl-D-mannosaminuronic acid transferase): H+ + UDP C9H11N2O12P2 + Undecaprenyl-diphospho-N-acetylglucosamine-N-acetylmannosaminuronate = UDP-N-acetyl-D-mannosaminouronate + Undecaprenyl diphospho N-acetyl-glucosamine
